2,3,5-Trichloro-cis,cis-muconate (cpd09312) in ModelSEED biochemistry

formula C6HCl3O4, charge -2, mass 242.0; SMILES O=C([O-])/C(Cl)=C(Cl)\C=C(\Cl)C(=O)[O-]; InChIKey AHDWVTPNJCBFTN-TZFCGSKZSA-L

Synonyms: (2Z,4E)-2,3,5-trichlorohexa-2,4-dienedioate; (2Z,4E)-2,3,5-trichloromuconate

KEGG C12833; MetaCyc CPD-10635; ChEBI 19298

Formed in:
- O2 + 3,4,6-Trichlorocatechol => 2 H+ + 2,3,5-Trichloro-cis,cis-muconate (rxn04648, EC 1.13.11.1)
- Cl- + 2,5-Dichloro-carboxymethylenebut-2-en-4-olide => 2,3,5-Trichloro-cis,cis-muconate (rxn04649, EC 5.5.1.7)
- 2-chloro-2-(2,4-dichloro-5-oxofuran-2-yl)acetate => H+ + 2,3,5-Trichloro-cis,cis-muconate (rxn44166)